MNXR176029: RXN-11412.c

Reaction: 2-phenylacetonitrile oxide (MNXM1106696) + H(+) (MNXM1) + NADPH (MNXM738702) = (Z)-phenylacetaldehyde oxime (MNXM1108059) + NADP(+) (MNXM5) + H2O (WATER)
Mass and charge balanced.
Compounds:
- 2-phenylacetonitrile oxide (MNXM1106696; seedM:cpd23383), C8H9NO2, charge 0, SMILES O=[N+]([O-])CCC1=CC=CC=C1
- H(+) (MNXM1; mnx:PROTON), H, charge 1, SMILES [H+]
- NADPH (MNXM738702; chebi:57783), C21H26N7O17P3, charge -4, SMILES NC(=O)C1=CN([C@@H]2O[C@H](COP(=O)([O-])OP(=O)([O-])OC[C@H]3O[C@@H](N4C=NC5=C4N=CN=C5N)[C@H](OP(=O)([O-])[O-])[C@@H]3O)[C@@H](O)[C@H]2O)C=CC1
- (Z)-phenylacetaldehyde oxime (MNXM1108059; chebi:50723), C8H9NO, charge 0, SMILES O/N=C\CC1=CC=CC=C1
- NADP(+) (MNXM5; chebi:58349), C21H25N7O17P3, charge -3, SMILES NC(=O)C1=CC=C[N+]([C@@H]2O[C@H](COP(=O)([O-])OP(=O)([O-])OC[C@H]3O[C@@H](N4C=NC5=C4N=CN=C5N)[C@H](OP(=O)([O-])[O-])[C@@H]3O)[C@@H](O)[C@H]2O)=C1
- H2O (WATER; mnx:WATER), H2O, charge 0, SMILES [H]O[H]
EC numbers: 1.-.-.-

The same reaction in each source database:
- ModelSEED rxn21793 (RXN-11412.c): H2O + NADP + (Z)-Phenylacetaldehyde oxime = NADPH + 2 H+ + 2-phenylacetonitrile oxide
- ModelSEED rxn21794 (RXN-11412.v): H2O + NADP + (Z)-Phenylacetaldehyde oxime = NADPH + 2 H+ + 2-phenylacetonitrile oxide
